MNXR105405: Amino Acid-Polyamine-Organocation (APC)

Reaction: L-citrulline (MNXM732471) [side 1] + L-ornithine (MNXM741175) [side 2] = L-citrulline (MNXM732471) [side 2] + L-ornithine (MNXM741175) [side 1]
Mass and charge balanced. Transport between compartments.
Compounds:
- L-citrulline (MNXM732471; chebi:57743), C6H13N3O3, charge 0, SMILES NC(=O)NCCC[C@H]([NH3+])C(=O)[O-]
- L-ornithine (MNXM741175; chebi:46911), C5H13N2O2, charge 1, SMILES [NH3+]CCC[C@H]([NH3+])C(=O)[O-]
EC numbers: 2.A.29.19.1; 2.A.3.8.15

The same reaction in each source database:
- BiGG r0946 (Amino Acid-Polyamine-Organocation (APC)): Ornithine [cytosol] + L-Citrulline [extracellular] = L-Citrulline [cytosol] + Ornithine [extracellular]
- BiGG r0947 (Mitochondrial Carrier (MC)): Ornithine [cytosol] + L-Citrulline [mitochondrion] = L-Citrulline [cytosol] + Ornithine [mitochondrion]
